Teaching the basics of autophagy and mitophagy to redox biologists—Mechanisms and experimental approaches
Teaching the basics of autophagy and mitophagy to redox biologists—Mechanisms and experimental approaches. Jianhua Zhang. Redox Biol. 2015 Apr;4:242-259. PMC4803799, F7

Mitophagy. Mitophagy can be induced by mtDNA damage, mitochondrial electron transport chain inhibition, loss of mitochondrial membrane potential, mitochondrial fission or fragmentation, mitochondrial unfolded or damaged proteins. Mitophagy is important for mitochondrial quality control and thus essential for maintaining cellular energy, calcium homeostasis, redox signaling, mitochondrial–cytosol or mitochondrial–nuclear signaling, and sequestration of apoptotic factors. One major signaling pathway is through inactivation of mitochondrial protease PARL due to loss of membrane potential, thus stabilization of PINK1. PINK1 recruits Parkin which ubiquitinates mitochondrial associated proteins. P62 recognizes ubiquitinated proteins and brings mitochondria to autophagosomes by binding to LC3. Parkin and PINK1 can be regulated by a variety of cellular proteins in many recent studies, including those listed in this diagram. Deubiquitinase USP8 plays an important role in Parkin recruitment to the mitochondria and mitophagy. In contrast USP15 and 30 remove ubiquitin from Parkin substrates and thus attenuate mitophagy. Parkin/PINK1-independent mitophagy also exist, including those mediated or signaled by BNIP3, Nix, FUNDC1 or cardiolipin, which can bind LC3 and directly bring mitochondria to the autophagosomes for mitophagy. In addition, mitochondrial spheroids and mitochondria derived vesicles (MDV) may bring mitochondria to the lysosomes for degradation. In response to loss of mitochondrial membrane potential, choline dehydrogenase (CHDH) can also recruit p62 directly and target mitochondria to mitophagy.

Possible Homo sapiens genes, matched automatically to the figure's text: FIS1, MFN1, CHDH, PARL, USP15, USP30, PINK1, USP8, BAG4, AMBRA1, SARM1, HSPA1L, TRAF6, FBXO7, TOMM7, SMURF1, BNIP3, FUNDC1
